A drug

Efficacy:
  Active immunization (cholera)

Interactions:
  Drug interaction

Name of this drug: Cholera vaccine, live, oral
KEGG drug D03530
Also called: Cholera vaccine (JAN)

Classification:
  Anatomical Therapeutic Chemical (ATC) classification > J ANTIINFECTIVES FOR SYSTEMIC USE > J07 VACCINES > J07A BACTERIAL VACCINES > J07AE Cholera vaccines > J07AE01 Cholera, inactivated, whole cell
  USP drug classification > Immunological Agents > Vaccines > Cholera > Cholera, Live Attenuated
  New drug approvals in Europe [br08329.html] > European public assessment reports (EPAR) authorised medicine

Comment:
  ATC code: J07AE01
  Product: D03530<US>

Cross-references:
  PubChem: 17397663
